Fyn
Organism: Mus musculus
Protein name: Tyrosine-protein kinase Fyn

Receptors in cell-cell communication lists:
1. Cd244a: listed by CellTalkDB; PMID 15713798
2. Spn (Leukosialin): listed by CellTalkDB; PMID 8910342
3. Thy1 (Thy-1 membrane glycoprotein): listed by CellTalkDB; PMID 25416548